(11S,12R)-epoxy-(5Z,8Z,14Z)-eicosatrienoate + H2O = (11S,12S)-dihydroxy-(5Z,8Z,14Z)-eicosatrienoate
Rhea reaction RHEA:53984

Participants:
- (11S,12R)-epoxy-(5Z,8Z,14Z)-eicosatrienoate [(11S,12R)-EET(1−)]: CHEBI:131969; formula C20H31O3, charge -1; SMILES CCCCC/C=C\C[C@H]1O[C@H]1C/C=C\C/C=C\CCCC(=O)[O-]
- H2O [water]: CHEBI:15377; formula H2O, charge 0; SMILES O
- (11S,12S)-dihydroxy-(5Z,8Z,14Z)-eicosatrienoate [(5Z,8Z,11S,12S,14Z)-11,12-dihydroxyicosatrienoate]: CHEBI:138005; formula C20H33O4, charge -1; SMILES CCCCC/C=C\C[C@H](O)[C@@H](O)C/C=C\C/C=C\CCCC(=O)[O-]
Reaction SMILES (left to right): CCCCC/C=C\C[C@H]1O[C@H]1C/C=C\C/C=C\CCCC(=O)[O-].[H]O[H]>>CCCCC/C=C\C[C@H](O)[C@@H](O)C/C=C\C/C=C\CCCC(=O)[O-]
Status: approved, chemically balanced.
Gene Ontology function: GO:0004301 epoxide hydrolase activity
Specific form of: 11,12-epoxy-(5Z,8Z,14Z)-eicosatrienoate + H2O = 11,12-dihydroxy-(5Z,8Z,14Z)-eicosatrienoate (RHEA:44044)

Enzymes curated in Swiss-Prot (3 proteins, 3 organisms):
- Mus musculus (Mouse): Ephx2, Bifunctional epoxide hydrolase 2 (P34914; physiological direction left-to-right; experimental; PMID:7840649)
- Homo sapiens (Human): EPHX2, Bifunctional epoxide hydrolase 2 (P34913; physiological direction left-to-right; by similarity)
- Rattus norvegicus (Rat): Ephx2, Bifunctional epoxide hydrolase 2 (P80299; physiological direction left-to-right; by similarity)

Literature: PMID:7840649
